N,1-di-(9Z-octadecenoyl)-sn-glycero-3-phosphoethanolamine (cpd41368) in ModelSEED biochemistry

formula C41H77NO8P, charge -1; SMILES CCCCCCCC/C=C\CCCCCCCC(=O)NCCOP(=O)([O-])OC[C@H](O)COC(=O)CCCCCCC/C=C\CCCCCCCC; InChIKey UQJFAJZAVYKPEN-NYVOMTAGSA-M

Synonyms: (2R)-2-hydroxy-3-{[(9Z)-octadec-9-enoyl]oxy}propyl 2-{[(9Z)-octadec-9-enoyl]amino}ethyl phosphate

ChEBI 85222

Consumed in:
- H2O + N,1-di-(9Z-octadecenoyl)-sn-glycero-3-phosphoethanolamine => H+ + Oleate + N-(9Z-octadecenoyl)-sn-glycero-3-phosphoethanolamine (rxn52075)
- H2O + N,1-di-(9Z-octadecenoyl)-sn-glycero-3-phosphoethanolamine <=> H+ + 1-Acyl-sn-glycerol 3-phosphate + Oleoylethanolamide (rxn54100)